Curated chemical-gene interactions, Comparative Toxicogenomics Database
Organism: Ciona intestinalis

The compound binds to protein:
- VANABIN5 (PMID 14654236)

Compound: Vanadium (MeSH D014639)
